Scgb1b2, secretoglobin, family 1B, member 2 (Mus musculus)
==========================================================

Lipid-related gene in the LIPID MAPS Proteome Database (LMP003738). Gene ID 57426. UniProt O35176.

Synonyms: Abpa2; Abph; Apbh; LGP; Mja1l; Scgb1b1
Map Location: 7 B1 7
Domains: Allergen_Fel_d_I_chain1; Secretoglobin